Purine biosynthetic pathway in B
Role of Purine Biosynthesis in Bacillus anthracis Pathogenesis and Virulence  . Amy Jenkins, et al. Infect Immun. 2011 Jan;79(1):153-166. PMC3019915, F1

(A) Purine biosynthetic pathway in B. anthracis as determined by in silico analysis with the KEGG database application. (B) Schematic representation of the gene arrangement of the purine biosynthetic operon in B. anthracis.
